Pathway: pectin degradation
Organism: Yersinia pestis

Class: Glycan metabolism

Sub-pathway: 2-dehydro-3-deoxy-D-gluconate from pectin
Step 4 of 5: 4-deoxy-L-threo-5-hexosulose-uronate ketol-isomerase, gene kduI (YPO1725), UniProt Q8ZFH8, EC 5.3.1.17
  5-dehydro-4-deoxy-D-glucuronate = 3-deoxy-D-glycero-2,5-hexodiulosonate [RHEA:23896]
  Cofactors: Zn(2+)
  Function: Catalyzes the isomerization of 5-dehydro-4-deoxy-D-glucuronate to 3-deoxy-D-glycero-2,5-hexodiulosonate.
  Evidence for the pathway: by sequence model
